Curated chemical-gene interactions, Comparative Toxicogenomics Database
Organism: Cricetulus griseus

The compound affects the localization of protein:
- GSR (PMID 23704983)

Interactions in context:
- NR3C1 protein mutant form results in decreased susceptibility to the compound (PMID 28803809)

Compound: Dexamethasone (MeSH D003907)
